Compound: Domesticine
KEGG compound C19980

## Properties
* Formula: C19H19NO4
* Exact mass: 325.1314
* Mol weight: 325.36

## Classification
* Phytochemical compounds > Alkaloids > Alkaloids derived from tyrosine > Isoquinoline alkaloids
* Natural toxins > Phytotoxins > Alkaloids > Isoquinoline alkaloids

## Cross-references
* CAS: 476-71-1
* PubChem: 135626446
* KNApSAcK: C00028217
